PCDH12: pathway-derived functional interactions
Reactome functional interaction network. Organism: Homo sapiens.

- PCDH12 is acted on by [catalysis, same complex, shared input] CTNNB1.
- PCDH12 is functionally linked, without direction, to [same complex, shared input] ACTA1, ACTA2, ACTB, ACTBL2, ACTC1, ACTG1, ACTG2, CTNNA2.
- PCDH12 is functionally linked, without direction, to [same complex] CTNNA1, CTNNA3, CTNNAL1.
- PCDH12 is functionally linked, without direction, to [shared input] CDH1, CDH10, CDH11, CDH12, CDH13, CDH15, CDH16, CDH17, CDH18, CDH19, CDH20, CDH22, CDH23, CDH24, CDH3, CDH4, CDH5, CDH6, CDH7, CDH8, CDH9, CDHR1, CDHR2, CELSR1, CELSR2, CELSR3, DCHS1, FAT1, FAT2, PCDH1, PCDH10, PCDH11X, PCDH11Y, PCDH15, PCDH20, PCDH7, PCDH8, PCDH9, PCDHA1, PCDHA10, PCDHA11, PCDHA12, PCDHA13, PCDHA2, PCDHA3, PCDHA4, PCDHA5, PCDHA6, PCDHA7, PCDHA8, PCDHA9, PCDHAC1, PCDHAC2, PCDHB1, PCDHB10, PCDHB11, PCDHB12, PCDHB13, PCDHB14, PCDHB15, PCDHB16, PCDHB2, PCDHB3, PCDHB4, PCDHB5, PCDHB6, PCDHB7, PCDHB8, PCDHGA1, PCDHGA10, PCDHGA11, PCDHGA12, PCDHGA2, PCDHGA3, PCDHGA5, PCDHGA6, PCDHGA7, PCDHGA8, PCDHGB1, PCDHGB2, PCDHGB4, PCDHGB6, PCDHGB7, PCDHGC3, PCDHGC4, PCDHGC5.